ZNF24: innate immunity interactions
Curated in InnateDB. Organism: Homo sapiens.

- ZNF193 interacts with ZNF24 (physical association). anti tag coimmunoprecipitation, epithelial cell, embryonic kidney cell line, PMID 26186194
- ZNF24 interacts with RICTOR (physical association). coimmunoprecipitation, kidney cell line, PMID 17461779
- ZNF24 interacts with SCAND1 (physical association). anti tag coimmunoprecipitation, epithelial cell, embryonic kidney cell line, PMID 26186194
- ZNF24 interacts with ZNF444 (physical association). anti tag coimmunoprecipitation, epithelial cell, embryonic kidney cell line, PMID 26186194
- ZNF24 interacts with ZNF446 (physical association). anti tag coimmunoprecipitation, epithelial cell, embryonic kidney cell line, PMID 26186194
- ZNF396 interacts with ZNF24 (physical association). anti tag coimmunoprecipitation, epithelial cell, embryonic kidney cell line, PMID 26186194
- ZNF397 interacts with ZNF24 (physical association). anti tag coimmunoprecipitation, epithelial cell, embryonic kidney cell line, PMID 26186194
- ZNF434 interacts with ZNF24 (physical association). two hybrid array, PMID 19060904; two hybrid pooling approach, PMID 19060904; two hybrid pooling approach, PMID 16189514; anti tag coimmunoprecipitation, epithelial cell, embryonic kidney cell line, PMID 26186194
- ZSCAN1 interacts with ZNF24 (physical association). anti tag coimmunoprecipitation, epithelial cell, embryonic kidney cell line, PMID 26186194
- ZSCAN20 interacts with ZNF24 (physical association). anti tag coimmunoprecipitation, epithelial cell, embryonic kidney cell line, PMID 26186194